Design of the MCG pathway for efficient acetyl-CoA synthesis
Augmenting the Calvin–Benson–Bassham cycle by a synthetic malyl-CoA-glycerate carbon fixation pathway. Hong Yu, et al. Nat Commun. 2018;9:2008. PMC5964204, F1

Design of the MCG pathway for efficient acetyl-CoA synthesis. a The MCG pathway can convert one C3 sugar to two acetyl-CoA via fixation of one CO2 equivalent. PEP, phosphoenolpyruvate; Ac-CoA, acetyl-CoA; Ppc, phosphoenolpyruvate carboxylase; Mdh, malate dehydrogenase; Mtk, malate thiokinase; Mcl, malyl-CoA lyase; Gcl, glyoxylate carboligase; Tsr, tartronate semialdehyde reductase; Gk, glycerate kinase; Eno, enolase. b The MCG pathway, coupling with glycolate dehydrogenase, can assimilate glycolate to acetyl-CoA without net carbon loss. Gdh, glycolate dehydrogenase. The net reactions are shown in the yellow boxes
